Possible Homo sapiens genes, matched automatically to the figure's text: AVP, HDAC4, GATA4

Caption: Schematic representation of AVP-dependent signaling pathways in myogenic cells. The transduction of AVP signal in myogenic cells involves the activation of PLC and PLD. PLC hydrolyzes phosphatidylinositol 4,5-bisphosphate, producing the second messengers DAG and IP3. DAG also derives from PA produced by PtdCho via PLD. DAG activates the protein kinase C (PKC), while IP3 is responsible for Ca2+ release from the endoplasmic reticulum into the cytosol. An increased intracellular cytosolic Ca2+ concentration activates the CaMK pathway, thus inducing cytosolic compartmentalization of class II HDACs. Calcium signaling also activates CnA, which in turn promotes the dephosphorylation and the consequent nuclear import of the NFAT family. In the nucleus, NFAT gives rise to the formation of multifactorial complexes with MEF2 and GATA2 in the promoter region of muscle specific genes. The absence of class II HDACs is also likely to promote this transcriptional activation, leading to the activation of the skeletal muscle differentiation program. AVP also interferes with the cAMP signaling system: PA (produced by PLD-dependent hydrolysis of PtdCho) activates PDE4, which in turn promotes cAMP breakdown, thus inhibiting cAMP-dependent activation of PKA, a kinase known to negatively regulate myogenic differentiation.
Paper: Neurohypophyseal Hormones: Novel Actors of Striated Muscle Development and Homeostasis. Alessandra Costa, et al. Eur J Transl Myol. 2014 Sep 23;24(3):3790. PMC4756744, Fig 1
Pathway figure: AVP-dependent signaling pathways in myogenic cells
